Pathway figure: The biosynthetic pathway for ABA from the carotenoid, Beta-carotene; known enzymes and characterized mutants of these enzymes at each step are indicated
Paper: Molecular characterization of a mutation affecting abscisic acid biosynthesis and consequently stomatal responses to humidity in an agriculturally important species. Scott A. M. McAdam, et al. AoB Plants. 2015;7:plv091. PMC4583606, F1
Possible Homo sapiens genes, matched automatically to the figure's text: NKX2-1, CAVIN2

Caption: The biosynthetic pathway for ABA from the carotenoid, β-carotene; known enzymes and characterized mutants of these enzymes at each step are indicated.
